MNXR201886: reaction in the MetaNetX namespace

Reaction: diphosphate + beta-alanyl-5'-AMP = beta-alanine + H(+) + ATP
Mass and charge balanced.
Compounds:
- diphosphate (MNXM11; chebi:33019), HO7P2, charge -3, SMILES [H]OP(=O)([O-])OP(=O)([O-])[O-]
- beta-alanyl-5'-AMP (MNXM1377966; chebi:192795), C13H19N6O8P, charge 0, SMILES NC1=NC=NC2=C1N=CN2[C@@H]1O[C@H](COP(=O)([O-])OC(=O)CC[NH3+])[C@@H](O)[C@H]1O
- beta-alanine (MNXM144; chebi:57966), C3H7NO2, charge 0, SMILES [NH3+]CCC(=O)[O-]
- H(+) (MNXM1; mnx:PROTON), H, charge 1, SMILES [H+]
- ATP (MNXM3; chebi:30616), C10H12N5O13P3, charge -4, SMILES NC1=NC=NC2=C1N=CN2[C@@H]1O[C@H](COP(=O)([O-])OP(=O)([O-])OP(=O)([O-])[O-])[C@@H](O)[C@H]1O

The same reaction in each source database:
- Rhea 73339: beta-alanine + ATP + H(+) = beta-alanyl-5'-AMP + diphosphate
